An enzyme

This enzyme is Transferred to 1.14.19.3.
EC 1.14.99.25
Class: Oxidoreductases > Acting on paired donors, with incorporation or reduction of molecular oxygen > Miscellaneous

Comment
Transferred entry: linoleoyl-CoA desaturase. Now EC 1.14.19.3, linoleoyl-CoA desaturase

History
EC 1.14.99.25 created 1986, deleted 2000
